Organism: Homo sapiens
Type: enzyme
EC: 2.3.2.27
General function: Involved in zinc ion binding
Domains: PHD (PF00628), ubiquitin (PF00240), DUF3590 (PF12148), YDG_SRA (PF02182)

Associated metabolites
Adenosine monophosphate; Pyrophosphate; Adenosine triphosphate; Phosphate

Gene Ontology
Function: cation binding; metal ion binding; binding; transition metal ion binding; zinc ion binding; protein binding; ion binding

References
PMID 11181995, PMID 17067204

Protein: HNP95 (gene hNp95, UniProt Q96T88, HMDBP09280); also called SubName: UHRF1 protein, SubName: Ubiquitin-like, containing PHD and RING finger domains, 1, isoform CRA_a